An enzyme

[Reaction]
glycerol + NADP+ = D-glyceraldehyde + NADPH + H+

[Reactions in KEGG]
Glycerol + NADP+ <=> D-Glyceraldehyde + NADPH + H+ (R01041)
Glycerol + NAD+ <=> D-Glyceraldehyde + NADH + H+ (R01036)

[Substrates]
glycerol; NADP+

[Products]
D-glyceraldehyde; NADPH; H+

[Pathways]
Glycerolipid metabolism (map00561)

The enzyme described above: glycerol dehydrogenase (NADP+)
EC 1.1.1.72
Class: Oxidoreductases > Acting on the CH-OH group of donors > With NAD+ or NADP+ as acceptor
Systematic name: glycerol:NADP+ oxidoreductase
Also called: glycerol dehydrogenase (NADP)

[History]
EC 1.1.1.72 created 1972

[References]
Kormann AW et al. Purification and properties of an NADP + -dependent glycerol dehydrogenase from rabbit skeletal muscle. Biochim Biophys Acta 258:40-55 (1972) PMID:4400494
Toews CJ. The kinetics and reaction mechanism of the nicotinamide-adenine dinucleotide phosphate-specific glycerol dehydrogenase of rat skeletal muscle. Biochem J 105:1067-1073 (1967) PMID:16742532
